# IL-17 receptor-IL-17A complex

Organism: Homo sapiens
Source: CORUM
Cell line: HEK 293T cells, stimulated with IL17A
Purification: anti tag coimmunoprecipitation
Reference: PMID 16785495

IL-17A and IL-17F signaling is mediated by binding to the heteromeric receptor complex containing IL-17RA and IL-17RC (PMID: 16785495). The binding of IL-17RA to the IL-17 cytokines, IL-17A and IL-17F, leads to a conformational change of IL-17RA, which facilitates the binding of IL-17RC to the complex. IL-17RA binds to IL-17A with higher affinity than for IL-17F (PMID: 19838198).

Subunits (3):
- IL17A (interleukin 17A): Interleukin-17A
- IL17RA (interleukin 17 receptor A): Interleukin-17 receptor A
- IL17RC (interleukin 17 receptor C): Interleukin-17 receptor C

Synonyms: IL17A-IL17RA-IL17RC complex; IL-17A-IL-17RA-IL-17RC complex
Functions: defense response; immune response; cytokine-mediated signaling pathway; response to cytokine; regulation of inflammatory response; defense response to fungus; response to interleukin-17; interleukin-17-mediated signaling pathway; defense response to other organism
Drugs: The monoclonal antibodies secukinumab and ixekizumab are indicated for the treatment of psoriasis. Secukinumab and ixekizumab selectively target IL-17A with high affinity and block its interaction with the IL-17RA receptor subunit (PMID: 25246805; 29344327; 34201664; 27143947). The humanized monoclonal antibody bimekizumab (496.g3) has high affinity for both IL-17A and IL-17F. By binding to IL-17A, IL-17F, and the IL-17A/F heterodimer, bimekizumab inhibits the activation of the IL-17RA/RC receptor complex by these cytokines, and the subsequent inflammatory cascade (PMID: 32973785). The monoclonal antibody brodalumab specifically binds IL-17RA with high affinity and blocks downstream signaling induced by the ligands IL-17A, IL-17F, IL-17A/F heterodimer, and IL-25 (PMID: 34201664).
